# Brilliant blue G (JAN)
KEGG drug D10799
Also called: Tissueblue (TN)

## Properties
* Formula: C47H48N3O7S2. Na
* Exact mass: 853.2831
* Mol weight: 854.02

## Efficacy
* Neuroprotectant

## Targets
* P2RX7

## Classification
* Target-based classification of drugs > Ion channels > Ligand-gated ion channels > ATP-gated cation channel (P2X) > P2RX7
* New drug approvals in the USA [br08319.html] > New molecular entities and new therapeutic biological products
* New drug approvals in the USA, Europe and Japan [br08328.html] > Approval dates by FDA, EMA and PMDA

## Comment
* Brilliant blue G is a disclosing agent indicated to selectively stain the internal limiting membrane (ILM)
* Product: D10799<US>

## Cross-references
* CAS: 6104-58-1
* PubChem: 316933535
